Curated chemical-gene interactions, Comparative Toxicogenomics Database
Organism: Homo sapiens

The compound results in increased expression of mRNA:
- FGF8, HOXB1, MIXL1, TBX6 (PMID 34515794)

The compound results in decreased expression of mRNA:
- CYP26A1 (PMID 34515794)

Effects on cell and tissue processes:
- the compound affects carnitine transmembrane transport, in Placenta, Microvilli, Cell Membrane (PMID 30735677)
- [the compound affects carnitine transmembrane transport] which results in decreased import of Carnitine, in Placenta, Microvilli, Cell Membrane (PMID 30735677)

Compound: dolutegravir (MeSH C562325)
